A KEGG ortholog group

Pathways
- ABC transporters (map02010)

Functional classification
- KEGG Orthology (KO) > Brite Hierarchies > Protein families: signaling and cellular processes > Transporters
- Transporters > ABC transporters, prokaryotic type > Saccharide, polyol, and lipid transporters > Glycerol transporter

Name of this ortholog: glycerol transport system substrate-binding protein
KEGG ortholog K17321
Symbol: glpV

Cross-references
- COG: COG1653
- TC: 3.A.1.1.35

References
- Ding H et al. Glycerol utilization by Rhizobium leguminosarum requires an ABC transporter and affects competition for nodulation. Microbiology 158:1369-78 (2012) doi:10.1099/mic.0.057281-0
